Organism: Corynebacterium diphtheriae NCTC 13129
Source: RegPrecise 3
Regulator type: Transcription factor
Regulation mode: repressor, activator
Size: 53 genes in 26 operons
Method: comparative genomics reconstruction; positions are relative to the first gene's start codon

Regulated operons:
Operon cg2311
  Site: TAAGGTATGCCTTAGTTAT at -31 (score 4.5)
  cg2311 (DIP0762): Predicted methyltransferase (EC 2.1.1.-)
Operon cg0527
  Site: TTAGCTTAACCTTGCCTAT at -30 (score 4.7)
  cg0527 (DIP0415): Putative ArsR family regulatory protein
Operon chtA-chtB
  Sites: ATAGGCTGACCTAACTTTT at -142 (score 4.3); GAAGATAAGGCTTACCTTT at -65 (score 4.7)
  chtA (DIP0523): Predicted membrane protein
  chtB (DIP0522): Predicted membrane protein
Operon chtB
  Site: ATAGGTTAGGTTAACCTTG at -86 (score 5.3)
  chtB (DIP1520): Predicted membrane protein
Operon adhA
  Site: AAAGGTAAGCCATAGCTAA at -155 (score 4.6)
  adhA (DIP2114): Zn-dependent alcohol dehydrogenase( EC:1.1.1.1 )
Operon irp4-panC
  Site: ATTACTAATGCTAACCTAA at -68 (score 4)
  irp4 (DIP2356): Hypothetical protein DUF454
  panC (DIP2357): Pantoate-beta-alanine ligase
Operon frgC-frgB-frgA
  Site: GTTGGACAGGTTACCCTAA at -47 (score 4)
  frgC (DIP1061): Fe-siderophore ABC transporter, permaease protein 1
  frgB (DIP1060): Fe-siderophore ABC transporter, permease protein 2
  frgA (DIP1059): Fe-siderophore ABC transporter, ATP-binding protein
Operon cuiA-cuiB-cuiC-cuiD
  Site: TTAGGGTTGTGTTACCTTG at -26 (score 3.9)
  cuiA (DIP0582): Predicted iron ABC transporter, substrate-binding protein
  cuiB (DIP0583): Predicted iron ABC transporter, permease protein 1
  cuiC (DIP0584): Predicted iron ABC transporter, permease protein 2
  cuiD (DIP0585): Predicted iron ABC transporter, ATP-binding protein
Operon cuiE-cuiF-cuiG
  Site: TTAGGGTAGCTTCGCCTAA at -20 (score 4.9)
  cuiE (DIP0586): Predicted siderophore biosynthesis related protein
  cuiF (DIP0587): Predicted membrane protein
  cuiG (DIP0588): Predicted membrane protein
Operon secY-adk
  Site: CTAGGTTAGGGGTGCCTAA at -267 (score 4.2)
  secY (DIP0540): Preprotein translocase secY subunit (TC 3.A.5.1.1)
  adk (DIP0541): Adenylate kinase (EC 2.7.4.3)
Operon tox
  Site: TTAGGATAGCTTTACCTAA at -51 (score 5.3)
  tox (DIP0222): Diphtheria toxin (NAD(+)--diphthamide ADP- ribosyltransferase) (EC 2.4.2.36)
Operon ripA
  Site: TAACCTTAGGCTTGCCTTT at -95 (score 4.4)
  ripA (DIP0922): Iron homeostasis transcription regulator RipA, AraC family
Operon piuB
  Site: TTAGGGAACTCTTGCCTTA at -74 (score 4.1)
  piuB (DIP0124): Predicted iron-uptake protein
Operon sidA-sidB-cdtP-cdtQ
  Site: TTAGGGTAGGCTAATCCAA at -239 (score 4.6)
  sidA (DIP2161): Nonribosomal peptide synthase
  sidB (DIP2160): Polyketide synthase
  cdtP (DIP2159): Predicted ABC transporter, ATP-binding and permease proteins
  cdtQ (DIP2158): Predicted ABC transporter, ATP-binding and permease proteins
Operon htaC
  Site: TAAGGTTTGGTTTACCTTA at -19 (score 5.2)
  htaC (DIP1519): Predicted membrane protein
Operon hmuO
  Site: TGAGGGGAACCTAACCTAA at -80 (score 4.8)
  hmuO (DIP1669): Heme oxygenase (EC 1.14.99.3)
Operon htaC
  Sites: AAAGTTAAAGCAAACCTTT at -67 (score 4); TAAGGTACGCCTTGCCTTT at -47 (score 4.5)
  htaC (DIP0629): Predicted membrane protein
Operon ftn
  Site: TTATGCTGGGCTATCTTAA at -56 (score 4.5)
  ftn (DIP1866): Ferritin
Operon sufR-sufB-sufD-sufC-sufS-sufU-sufT
  Site: TTAGGGTGGGCTAACCTGC at -173 (score 4.7)
  sufR (DIP1296): Iron-sulfur cluster biogenesis transcriptional regulator SufR, ArsR family
  sufB (DIP1295): Iron-sulfur cluster assembly protein SufB
  sufD (DIP1294): Iron-sulfur cluster assembly protein SufD
  sufC (DIP1293): Iron-sulfur cluster assembly ATPase protein SufC
  sufS (DIP1292): Cysteine desulfurase (EC 2.8.1.7), SufS subfamily
  sufU (DIP1291): Iron-sulfur cluster assembly scaffold protein
  sufT (DIP1290): Predicted Fe-S cluster assembly protein
Operon cg1070
  Site: CTAGGATTGCCTACACTTA at -25 (score 3.8)
  cg1070 (DIP0894): Conserved hypothetical protein
Operon xerC
  Site: AAAGGCAAGCCTAAGTAAA at -214 (score 4.1)
  xerC (DIP1510): Tyrosine recombinase
Operon htaA-hmuT-hmuU-hmuV
  Site: TTAGGTAAGTGTAGCCTAT at -171 (score 4.6)
  htaA (DIP0625): Predicted membrane protein
  hmuT (DIP0626): Heme ABC transporter, substrate-binding protein
  hmuU (DIP0627): Heme ABC transporter, permease protein
  hmuV (DIP0628): Heme ABC transporter, ATP-binding protein
Operon frgD
  Site: TGAAATTAGGGTAACCTGT at -24 (score 4)
  frgD (DIP1062): Fe-siderophore ABC transporter, substrate-binding protein
Operon sdhC-sdhA-sdhB-cg0448
  Site: TTAGGTCAGGGTACCCTAA at -129 (score 4.9)
  sdhC (DIP0370): Succinate dehydrogenase cytochrome b subunit
  sdhA (DIP0371): Succinate dehydrogenase flavoprotein subunit (EC 1.3.99.1)
  sdhB (DIP0372): Succinate dehydrogenase iron-sulfur protein (EC 1.3.99.1)
  cg0448 (DIP0373): Conserved hypothetical protein
Operon irp6A-irp6B-irp6C
  Sites: TTTTCTTTGCCTAGCCTAA at -73 (score 4.2); TATAGTAAGCCTTGCCTCA at -48 (score 4.3)
  irp6A (DIP0108): Ferrichrome ABC transporter, substrate-binding protein (TC 3.A.1.14.3)
  irp6B (DIP0109): Ferrichrome ABC transporter, permease protein (TC 3.A.1.14.3)
  irp6C (DIP0110): Ferrichrome ABC transporter, ATP-binding protein (TC 3.A.1.14.3)
Operon dps
  Site: TAAGGATAGGCCACCCCAA at -81 (score 3.9)
  dps (DIP2303): Iron-binding ferritin-like antioxidant protein / Ferroxidase (EC 1.16.3.1)

Regulon: DtxR regulon
Biological process: Iron homeostasis
Effector: Iron ion, (Fe2+)
Regulator family: DtxR
Regulator locus tag: DIP1414
Regulog: DtxR - Corynebacteriaceae
